Causal activity model. Organism: Mus musculus.

1. activity of Large1 [mutant phenotype: PMID 16819976]
   occurs in: pontine nucleus [PMID 16819976]
   is causally upstream of or within neuron migration [mutant phenotype: PMID 16819976]
2. activity of Large1 [mutant phenotype: PMID 16819976]
   occurs in: hindbrain [PMID 16819976]
   is causally upstream of or within neuron migration [mutant phenotype: PMID 16819976]
3. activity of Large1 [mutant phenotype: PMID 16819976]
   is causally upstream of or within principal sensory nucleus of trigeminal nerve development [mutant phenotype: PMID 16819976]

Gene products: Large1

Model: Large1 mouse PMID:16819976